Prkcz (protein kinase C, zeta)
Mus musculus, PhosphoSitePlus kinase-substrate dataset

Notation: residue and position, then seven residues on each side, with modifiable residues in lower case

Substrates (19):
- Ctnnb1 (catenin beta 1): S45 GATtTAPsLsGkGNP (in vivo)
- Notch1 (notch 1): S1791 LkPLKNAsDGALMDD (in vivo and in vitro, human kinase)
- Cdk5r1 (cyclin dependent kinase 5, regulatory subunit 1): S33 HYTAVQNsKNAKDKN (in vivo and in vitro, human kinase)
- Prkd1 (protein kinase D1): S744 ARIIGEksFRRsVVG in Pkinase (in vitro); S748 GEksFRRsVVGtPAy in Pkinase (in vitro)
- Traf2 (TNF receptor-associated factor 2): T117 DGCTWKGtLKEYESC (in vivo and in vitro)
- Rela (Rela proto-oncogene, NFKB subunit): S311 RTYETFksIMKKSPF (in vivo and in vitro)
- Prkcz (protein kinase C, zeta): T560 TSEPVQLtPDDEDVI in Pkinase_C (in vivo); S186 TCRRHMDsVMPSQEP (in vitro, human kinase); S113 PCPGEDKsIYRRGAR (in vitro, human kinase); T560 TSEPVQLtPDDEDVI in Pkinase_C (in vitro, human kinase)
- Numb (NUMB endocytic adaptor protein): S295 sPFKRQLsLRINELP in NumbF (in vivo); S295 sPFKRQLsLRINELP in NumbF (in vitro, human kinase)
- Sqstm1 (sequestosome 1): S351 SsKEVDPsTGELQsL (in vivo)
- Nr0b2 (nuclear receptor subfamily 0, group B, member 2): T58 RLCAPHRtCREALDV in Hormone_recep (in vivo)
- F11r (F11 receptor): S285 kVIysQPstRsEGEF (in vivo); S285 kVIysQPstRsEGEF (in vivo and in vitro, human kinase)
- Mapk7 (mitogen-activated protein kinase 7): S486 LKAALLKsLRSRLRD (in vitro, human kinase)
- Cabp4 (calcium binding protein 4): S37 PALTRRRsKKESWHP (in vivo and in vitro, human kinase)
- Dab2 (disabled 2, mitogen-responsive phosphoprotein): S24 QAAPKAPsKKEKKKG (in vitro)
- Stk11 (serine/threonine kinase 11): S431 sNKIRRLsACKQQ__ (in vivo, human kinase)
- Pin1 (peptidyl-prolyl cis/trans isomerase, NIMA-interacting 1): S16 PGWEkRMsRSSGRVY in WW (in vivo and in vitro)
- Crebbp (CREB binding protein): S436 CLPLKNAsDKRNQQT (in vivo)
- Aicda (activation-induced cytidine deaminase): S3 _____MDsLLMKQKK (in vitro, human kinase)
- Tbc1d4 (TBC1 domain family, member 4): S595 RMRGRLGsMDsFERA (in vivo)
